Curated lipid reactions of one Homo sapiens enzyme (SwissLipids):

- 1 1-(9Z-octadecenoyl)-sn-glycero-3-phospho-(N-hexadecanoyl)-ethanolamine + 1 H2O => 1 N-hexadecanoyl ethanolamine + 1 H+ + 1 1-(9Z-octadecenoyl)-sn-glycero-3-phosphate [RHEA:53169]
- 1 H2O + 1 1-(9Z-octadecenoyl)-sn-glycero-3-phospho-(N-(9Z-octadecenoyl))-ethanolamine => 1 1-(9Z-octadecenoyl)-sn-glycero-3-phosphate + 1 H+ + 1 N-(9Z-octadecenoyl) ethanolamine [RHEA:56461]
- 1-(9Z-octadecenoyl)-sn-glycero-3-phospho-(N-(5Z,8Z,11Z,14Z-eicosatetraenoyl))-ethanolamine + H2O => 1-(9Z-octadecenoyl)-sn-glycero-3-phosphate + H+ + anandamide [RHEA:45545]
- 1 H2O + 1 1-O-(1Z-octadecenyl)-sn-glycero-3-phospho-(N-hexadecanoyl)-ethanolamine => 1 N-hexadecanoyl ethanolamine + 1 H+ + 1 1-(1Z-octadecenyl)-sn-glycero-3-phosphate [RHEA:53185]
- 1-hexadecanoyl-sn-glycero-3-phosphocholine + H2O => sn-glycerol 3-phosphate + hexadecanoate + H+ [RHEA:40436]

Name of this entry: GDPD3 (Lysophospholipase D GDPD3, Q7L5L3), Homo sapiens.